Text mining of the figure suggests these Homo sapiens genes: LRP6, LRP5, OSBPL2, CTNNB1, ADD1, STAT3, CXXC5, NOTUM, UCP1, RYK, RHOA
Text mining of the figure suggests these Mus musculus genes: Lrp6, Lrp5, Osbpl2, Ctnnb1, Add1, Stat3, Cxxc5, Notum, Ucp1, Ryk, Wnt5a, Rhoa

Caption: Wnt/β-catenin pathways in obesity pathogenesis. In the canonical Wnt pathway, upon activation by Wnt proteins, β-catenin is released and enters the nucleus as a transcription coactivator of TCF to regulate the transcription of target genes. The activation of Wnt/β-catenin pathway leads to, (1) the supersession of adipogenesis by down-regulating the expression of PPARγ, C1EBPα, Add1, APM, etc.; (2) the inhibition of BAT-related thermogenesis by down-regulating UCP-1; and (3) the increase of insulin sensitivity by down-regulating GSK3β expression in CNS while up-regulating incretins within the small intestinal epithelium. The canonical Wnt signaling can be stimulated by factors including leptin, OSBPL2, and miRNAs like miR-23b, miR-148b miR-4269, and miR-4429. It can also be inhibited by JAK/STAT3 pathway, CXXC5, and NOTUM. These factors are all involved in the pathogenesis of obesity by regulating Wnt/β-catenin signaling pathway. Additionally, Wnt5a, a part of the non-canonical Wnt pathway, induces obesity-associated inflammation in WAT in a JNK-dependent manner, which further contributes to the occurrence of insulin resistance in adipose tissue
Paper: Correction To: Signaling pathways in obesity: mechanisms and therapeutic interventions. Xue Wen, et al. Signal Transduct Target Ther. 2022;7:369. PMC9587054, F4
Pathway figure: Correction To: Signaling pathways in obesity: mechanisms and therapeutic interventions
